EC 2.7.1.3, ketohexokinase (SABIO-RK enzyme)
Other names: ATP:D-fructose 1-phosphotransferase; ketohexokinase (phosphorylating)
Class: Transferases > Transferring phosphorous-containing groups > Phosphotransferases with an alcohol group as acceptor

Reactions measured:
- ATP + D-Fructose <-> ADP + D-Fructose 1-phosphate
- ATP + alpha-D-Xylose <-> ADP + alpha-D-Xylose 1-phosphate
- ATP + L-Sorbose <-> ADP + L-Sorbose 1-phosphate
- ATP + L-Galactoheptulose <-> ADP + L-Galactoheptulose 1-phosphate
- ATP + D-Xylulose <-> ADP + D-Xylulose 1-phosphate
- GTP + D-Fructose <-> GDP + D-Fructose 1-phosphate
- ATP + D-Ribulose <-> ADP + D-Ribulose 1-phosphate
- ATP + D-Ribose <-> ADP + D-Ribose 1-phosphate